Glycerol degradation via glycerol kinase pathway in Salmonella dublin (strain CT_02021853)

Class: Polyol metabolism

Sub-pathway: sn-glycerol 3-phosphate from glycerol
Step 1 of 1: Glycerol kinase, gene glpK (SeD_A4485), UniProt B5FPT4, EC 2.7.1.30
  glycerol + ATP = sn-glycerol 3-phosphate + ADP + H(+) [RHEA:21644]
  Regulation: Activity of this regulatory enzyme is affected by several metabolites. Allosterically and non-competitively inhibited by fructose 1,6-bisphosphate (FBP) and unphosphorylated phosphocarrier protein EIIA-Glc (III-Glc), an integral component of the bacterial phosphotransferase (PTS) system.
  Function: Key enzyme in the regulation of glycerol uptake and metabolism. Catalyzes the phosphorylation of glycerol to yield sn-glycerol 3-phosphate.
  Evidence for the pathway: by sequence model

Sub-pathway: glycerone phosphate from sn-glycerol 3-phosphate (anaerobic route)
Step 1 of 1: Anaerobic glycerol-3-phosphate dehydrogenase subunit B, gene glpB (SeD_A2629), UniProt B5FNS6, EC 1.1.5.3
  a quinone + sn-glycerol 3-phosphate = dihydroxyacetone phosphate + a quinol [RHEA:18977]
  Cofactors: FMN
  Evidence for the pathway: by sequence model
